Organism: Homo sapiens

Regulation collected from pathway and interaction resources:
1. E2F4 (Transcription factor E2F4) regulates transcription of [this gene product] [HTRIdb; PMID 17531812]
2. TP73 (Tumor protein p73) regulates transcription of [this gene product] [HTRIdb; PMID 21245298]

Intercellular roles and location: intracellular, transmembrane

Target: HS6ST2
Identifier: Q96MM7
Protein name: Heparan-sulfate 6-O-sulfotransferase 2